Methylglyoxal Metabolism in Shigella sonnei Ss046
Subsystem of iSSON_1240, a genome-scale metabolic model of Shigella sonnei Ss046. It holds 9 reactions and 8 genes.

- Aminoacetone + H2O + O2 → Hydrogen peroxide + Methylglyoxal + Ammonium in the cytosol. Aminoacetone:oxygen oxidoreductase(deaminating)(flavin-containing) (EC 1.4.3.4, 1.4.3.21, 1.4.3.6), no gene assigned.
- H+ + Methylglyoxal + NADPH → Acetol cytosol + NADP+ in the cytosol. Aldose reductase (methylglyoxal) (EC 1.1.1.-), encoded by yqhE or yafB or SSON_1381 or SSON_3145.
- H2O + Methylglyoxal → H+ + D-Lactate in the cytosol. Glyoxalase III (EC 4.2.1.130), no gene assigned.
- H+ + Methylglyoxal + NADH → D-Lactaldehyde + NAD+ in the cytosol. D-Lactaldehyde:NAD+ 1-oxidoreductase (EC 1.1.1.79, 1.1.1.78), encoded by gldA.
- H+ + D-Lactaldehyde + NADH ⇌ (R)-Propane-1,2-diol + NAD+ in the cytosol. Lacaldehyde reductase (R-propane-1,2-diol forming) (EC 1.1.1.77), no gene assigned.
- H+ + Methylglyoxal + NADPH → L-Lactaldehyde + NADP+ in the cytosol. L-Lactaldehyde:NADP+ 1-oxidoreductase (EC 1.1.1.283, 1.2.1.49), no gene assigned.
- Reduced glutathione + Methylglyoxal → (R)-S-Lactoylglutathione in the cytosol. Lactoylglutathione lyase (EC 4.4.1.5), encoded by gloA.
- H2O + (R)-S-Lactoylglutathione → Reduced glutathione + H+ + D-Lactate in the cytosol. Hydroxyacylglutathione hydrolase (EC 3.1.2.6), encoded by gloB.
- Dihydroxyacetone phosphate → Methylglyoxal + Phosphate in the cytosol. Methylglyoxal synthase (EC 4.2.3.3), encoded by mgsA.

Genes: yqhE, yafB, SSON_1381, SSON_3145, gloB, gldA, gloA, mgsA